Understanding lipotoxicity in NAFLD pathogenesis: is CD36 a key driver?
Understanding lipotoxicity in NAFLD pathogenesis: is CD36 a key driver?. Patricia Rada, et al. Cell Death Dis. 2020 Sep;11(9):802. PMC7519685, F4

Whereas the intrinsic apoptotic mechanism is initiated by intracellular stimuli such as oxidative stress, ER stress or organelle dysfunction, the extrinsic pathway is activated in response to external stimuli, namely by binding of death ligands, such as TNF-related apoptosis-inducing ligand (TRAIL), TNFα or Fas (CD95/APO-1), to their respective death receptors (DR) in the cell surface. In hepatocytes, the apoptotic signals from DR are not robust enough to trigger the effector caspase cascade, so the intrinsic pathway is also activated to boost the apoptotic response,. The induction of the intrinsic pathway involves a decrease of anti-apoptotic proteins such as Bcl2 and the translocation of pro-apoptotic members (Bax, Bak) to the mitochondria triggering cytochrome c release and other apoptosis-inducing factors to the cytosol, thereby activating procaspase-9 and downstream apoptotic effectors.

Possible Homo sapiens genes, matched automatically to the figure's text: TNF, FAS, BCL2, BAX
